Pathway figure: Insulin signaling pathways regulating hepatic lipid and glucose metabolism in the normal insulin-sensitive state
Paper: Hepatic Insulin Resistance and Steatosis in Metabolic Dysfunction-Associated Steatotic Liver Disease: New Insights into Mechanisms and Clinical Implications. Xuan Trong Truong, et al. Diabetes Metab J. 2025 Sep;49(5). PMC12436041, F1
Candidate Homo sapiens genes, from OCR of the figure and alias matching: APOB, INSR, GCK, PTEN, GYS2, PPARA, FASN, CPT1A

Caption: Insulin signaling pathways regulating hepatic lipid and glucose metabolism in the normal insulin-sensitive state. Insulin signaling in the liver orchestrates glucose and lipid metabolism through INSR-mediated activation of IRS1/2, PI3K, AKT, and mTORC1. IRS2 primarily regulates gluconeogenesis via FoxO1 during fasting, while IRS1 promotes lipogenesis via SREBP1c in the fed state. AKT phosphorylates FoxO1, suppressing gluconeogenic genes, and activates mTORC1 to induce SREBP1c and lipogenic genes. While mTORC1 can drive DNL, AKT is essential; deletion of FoxO1 rescues glucose regulation but not lipogenesis in AKT-deficient livers. Atypical PKCs also contribute to insulin-induced lipogenesis. Pathways are represented as follows: orange- colored nodes and pathways indicate an increase by insulin action, while bright green ones indicate a decrease. Red lines indicate increased pathways, while blue lines represent decreased pathways, with arrows (→) marking progression pathways and blunt arrows (⊣) denoting inhibitory pathways. *Abbreviations: GP, glycogen phosphorylase
